# Cyclothiazide
KEGG compound C12685

Properties
- Formula: C14H16ClN3O4S2
- Exact mass: 389.0271
- Mol weight: 389.88

Comment
- Same as: D01256

Cross-references
- CAS: 2259-96-3
- PubChem: 583075
- ChEBI: 31448
- NIKKAJI: J3.702H
